Ortholog: ligand-dependent corepressor
KEGG ortholog K26260
Symbol: LCOR

Pathways
- Polycomb repressive complex (map03083)

Functional classification
- KEGG Orthology (KO) > Brite Hierarchies > Protein families: genetic information processing > Chromosome and associated proteins
- Chromosome and associated proteins > Eukaryotic type > Histone modification proteins > Polycomb repressive complex (PRC) and associated proteins > PRC2.1

Genes in model organisms
- Homo sapiens (human): LCOR
- Mus musculus (house mouse): Lcor
- Rattus norvegicus (rat): Lcor
- Danio rerio (zebrafish): lcor

Cross-references
- GO: 0003714 0030331 0042826 1990226 1990381

References
- Fernandes I et al. Ligand-dependent nuclear receptor corepressor LCoR functions by histone deacetylase-dependent and -independent mechanisms. Mol Cell 11:139-50 (2003) PMID:12535528
